Phip (MGI:MGI:1932404)
Organism: Mus musculus
Type: Gene Ontology causal activity model

Annotated activities:
- Phip acts causally upstream of or within positive regulation of cell population proliferation [genetic interaction, mutant phenotype: PMID 17636024, PMID 20816727]
- Phip acts causally upstream of or within insulin receptor signaling pathway [direct assay: PMID 11018022]
- Phip acts causally upstream of or within negative regulation of extrinsic apoptotic signaling pathway [sequence orthology: PMID 17636024]
- Phip acts causally upstream of or within positive regulation of peptidyl-serine phosphorylation [direct assay: PMID 17636024]
- Phip acts causally upstream of or within protein import into nucleus [mutant phenotype: PMID 20816727]
- Phip acts causally upstream of or within positive regulation of transcription by RNA polymerase II [sequence orthology: PMID 17636024]
- Phip acts causally upstream of or within positive regulation of peptidyl-threonine phosphorylation [direct assay: PMID 17636024]
- Phip acts causally upstream of or within regulation of growth [mutant phenotype: PMID 20816727]
Other statements:
- Phip (located in nucleus (part of pancreatic A cell; part of islets of Langerhans)) [direct assay: PMID 17636024]
- Phip (located in nucleus (part of type B pancreatic cell; part of islets of Langerhans)) [direct assay: PMID 17636024]